Biosynthesis of type II polyketide products in Rothia mucilaginosa ATCC 25296
Subsystem of iRM23NL: Genome-scale metabolic model of Rothia mucilaginosa DSM20746 (BioModels MODEL2310240001), a genome-scale metabolic model of Rothia mucilaginosa ATCC 25296. It holds 1 reaction.

1. FMN reductase, EC 1.5.1.-, 1.5.1.36, 1.5.1.39, 1.5.1.41, 1.5.1.42
   FMN C17H19N4O9P + H+ + NADH → Reduced FMN + NAD+  (cytosol)
   Rhea 21620, 21621; KEGG R05705; MetaNetX MNXR99607